Organism: Methanococcus aeolicus

Sub-pathway: L-isoleucine from 2-oxobutanoate
Step 1 of 4: Probable acetolactate synthase large subunit, gene ilvB, UniProt O08353, EC 2.2.1.6
  2 pyruvate + H(+) = (2S)-2-acetolactate + CO2 [RHEA:25249]
  Cofactors: Mg(2+), thiamine diphosphate

Pathway: L-isoleucine biosynthesis (amino-acid biosynthesis) in Methanococcus aeolicus.
